Caption: The N-terminus of PAR1 is cleaved by the protease thrombin exposing a new N-terminal domain that functions as tethered ligand that interacts intramolecularly with the receptor. Activated PAR1 is phosphorylated and ubiquitinated by an unknown E3 ubiquitin ligase at the plasma membrane and/or possibly on endosomes. The ubiquitin moiety is not required for sorting into the degradative pathway and may be removed by an unknown DUB. Sorting into the degradative pathway occurs by the sequential action of AP-3 and ALIX, both of which interact directly with discrete linear peptide tyrosine-based motifs within the C-tail. Entry into ILVs also requires the action of ESCRT-III subunit CHMP4. The function of ubiquitin moieties on PAR1 remains to be determined.
Paper: Ubiquitin-dependent regulation of G protein-coupled receptor trafficking and signaling. Adriano Marchese, et al. Cell Signal. ;25(3):707-716. PMC3593103, F3
Pathway figure: Ubiquitin-dependent regulation of G protein-coupled receptor trafficking and signaling
